Flg (MGI:MGI:95553)
Organism: Mus musculus
Type: Gene Ontology causal activity model

Annotated activities:
- Flg has keratin filament binding [PMID 6170061]
- Flg acts causally upstream of or within epidermis development (results in development of tail skin) [PMID 4557539]
- Flg acts causally upstream of or within epidermis development [PMID 24084074]
- Flg acts causally upstream of or within establishment of skin barrier [PMID 22366455]
- Flg acts causally upstream of or within intermediate filament organization [PMID 6170061]
- Flg has structural constituent of skin epidermis [PMID 6170061]
Other statements:
- Flg (located in cornified envelope) [PMID 21464233]
- Flg (located in keratohyalin granule (part of epidermis)) [PMID 6174530]
- Flg (located in keratohyalin granule) [PMID 37115925]